Biotin biosynthesis in Methylorubrum extorquens (strain CM4 / NCIMB 13688) (Methylobacterium extorquens)

Class: Cofactor biosynthesis

Member: 8-amino-7-oxononanoate synthase, gene Mchl_0816, UniProt B7L0L2, EC 2.3.1.47
  6-carboxyhexanoyl-[ACP] + L-alanine + H(+) = (8S)-8-amino-7-oxononanoate + holo-[ACP] + CO2 [RHEA:42288]
  Cofactors: pyridoxal 5'-phosphate
  Function: Catalyzes the decarboxylative condensation of pimeloyl-[acyl-carrier protein] and L-alanine to produce 8-amino-7-oxononanoate (AON), [acyl-carrier protein], and carbon dioxide.

Sub-pathway: biotin from 7,8-diaminononanoate
Step 2 of 2: Biotin synthase, gene bioB (Mchl_4375), UniProt B7KN34, EC 2.8.1.6
  (4R,5S)-dethiobiotin + (sulfur carrier)-SH + 2 reduced [2Fe-2S]-[ferredoxin] + 2 S-adenosyl-L-methionine = (sulfur carrier)-H + biotin + 2 5'-deoxyadenosine + 2 L-methionine + 2 oxidized [2Fe-2S]-[ferredoxin] [RHEA:22060]
  Cofactors: [4Fe-4S] cluster, [2Fe-2S] cluster
  Function: Catalyzes the conversion of dethiobiotin (DTB) to biotin by the insertion of a sulfur atom into dethiobiotin via a radical-based mechanism.
  Evidence for the pathway: by sequence model
